MNXR173405: Cyanoglycoside glucohydrolase

Reaction: beta-D-glucose (MNXM1364060) + Cyanohydrin (MNXM728224) = Cyanoglycoside (MNXM7214) + H2O (WATER)
Mass and charge balanced.
EC numbers: 3.2.1.21 (beta-glucosidase)

The same reaction in each source database:
- ModelSEED rxn15501 (Cyanoglycoside glucohydrolase; R04949): H2O + Cyanoglycoside = beta-D-Glucose + Cyanohydrin
